MNXR173640: R09058

Reaction: diphosphate (MNXM11) + 3 NADP(+) (MNXM5) + bacteriochlorophyll a (MNXM730196) = 3 H(+) (MNXM1) + Bacteriochlorophyllide a (MNXM726543) + (2E,6E,10E)-geranylgeranyl diphosphate (MNXM728266) + 3 NADPH (MNXM738702)
Mass and charge balanced.

The same reaction in each source database:
- ModelSEED rxn15928 (R09058): 3 NADPH + 4 H+ + Geranylgeranyl diphosphate + Bacteriochlorophyllide a = 3 NADP + PPi + Bacterio-chlorophyll a
